# Cyclic AMP-responsive element-binding protein 3 (gene CREB3, UniProt Q8SQ19, BMDBP01994)

Organism: Bos taurus
Type: enzyme
General function: Involved in protein dimerization activity
Specific function: Endoplasmic reticulum (ER)-bound sequence-specific transcription factor that directly binds DNA and activates transcription. Plays a role in the unfolded protein response (UPR), promoting cell survival versus ER stress-induced apoptotic cell death. Also involved in cell proliferation, migration and differentiation, tumor suppression and inflammatory gene expression. Acts as a positive regulator of LKN-1/CCL15-induced chemotaxis signaling of leukocyte cell migration. Associates with chromatin to the HERPUD1 promoter. Also induces transcriptional activation of chemokine receptors. Functions as a negative transcriptional regulator in ligand-induced transcriptional activation of the glucocorticoid receptor NR3C1 by recruiting and activating histone deacetylases (HDAC1, HDAC2 and HDAC6). Also decreases the acetylation level of histone H4. Does not promote the chemotactic activity of leukocyte cells.; FUNCTION: Processed cyclic AMP-responsive element-binding protein 3: This is the transcriptionally active form that translocates to the nucleus and activates unfolded protein response (UPR) target genes during endoplasmic reticulum (ER) stress response. Binds the cAMP response element (CRE) (consensus: 5'-GTGACGT[AG][AG]-3') and C/EBP sequences present in many promoters to activate transcription of the genes. Binds to the unfolded protein response element (UPRE) consensus sequences sites. Binds DNA to the 5'-CCAC[GA]-3'half of ERSE II (5'-ATTGG-N-CCACG-3').

## Associated metabolites
Cyclic AMP